Reaction: GDP D rhamnose (MNXM1093016) + NADP(+) (MNXM5) = GDP-4-dehydro-alpha-D-rhamnose (MNXM1104155) + NADPH (MNXM738702)
Not balanced or not checked.
Compounds:
- GDP D rhamnose (MNXM1093016; biggM:gdpdrhmn)
- NADP(+) (MNXM5; chebi:58349), C21H25N7O17P3, charge -3, SMILES NC(=O)C1=CC=C[N+]([C@@H]2O[C@H](COP(=O)([O-])OP(=O)([O-])OC[C@H]3O[C@@H](N4C=NC5=C4N=CN=C5N)[C@H](OP(=O)([O-])[O-])[C@@H]3O)[C@@H](O)[C@H]2O)=C1
- GDP-4-dehydro-alpha-D-rhamnose (MNXM1104155; chebi:57964), C16H21N5O15P2, charge -2, SMILES C[C@H]1O[C@H](OP(=O)([O-])OP(=O)([O-])OC[C@H]2O[C@@H](N3C=NC4=C3N=C(N)NC4=O)[C@H](O)[C@@H]2O)[C@@H](O)[C@@H](O)C1=O
- NADPH (MNXM738702; chebi:57783), C21H26N7O17P3, charge -4, SMILES NC(=O)C1=CN([C@@H]2O[C@H](COP(=O)([O-])OP(=O)([O-])OC[C@H]3O[C@@H](N4C=NC5=C4N=CN=C5N)[C@H](OP(=O)([O-])[O-])[C@@H]3O)[C@@H](O)[C@H]2O)C=CC1

The same reaction in each source database:
- BiGG: Nicotinamide adenine dinucleotide phosphate + GDP D rhamnose = GDP-4-dehydro-6-deoxy-D-mannose + H+ + Nicotinamide adenine dinucleotide phosphate - reduced

Names: GDP 4 dehydro 6 deoxy D mannose reductase

Source identifiers: BiGG RMD
MetaNetX MNXR162590
